Pathway: L-lysine biosynthesis via DAP pathway
Organism: Coxiella burnetii (strain CbuK_Q154) (Coxiella burnetii (strain Q154))

Class: Amino-acid biosynthesis

Sub-pathway: (S)-tetrahydrodipicolinate from L-aspartate
Step 4 of 4: 4-hydroxy-tetrahydrodipicolinate reductase, gene dapB (CbuK_0303), UniProt B6J4U6, EC 1.17.1.8
  (S)-2,3,4,5-tetrahydrodipicolinate + NAD(+) + H2O = (2S,4S)-4-hydroxy-2,3,4,5-tetrahydrodipicolinate + NADH + H(+) [RHEA:35323]
  (S)-2,3,4,5-tetrahydrodipicolinate + NADP(+) + H2O = (2S,4S)-4-hydroxy-2,3,4,5-tetrahydrodipicolinate + NADPH + H(+) [RHEA:35331]
  Location: Cytoplasm
  Function: Catalyzes the conversion of 4-hydroxy-tetrahydrodipicolinate (HTPA) to tetrahydrodipicolinate.
  Evidence for the pathway: by sequence model

Sub-pathway: LL-2,6-diaminopimelate from (S)-tetrahydrodipicolinate (succinylase route)
Step 1 of 3: 2,3,4,5-tetrahydropyridine-2,6-dicarboxylate N-succinyltransferase, gene dapD (CbuK_1591), UniProt B6J928, EC 2.3.1.117
  (S)-2,3,4,5-tetrahydrodipicolinate + succinyl-CoA + H2O = (S)-2-succinylamino-6-oxoheptanedioate + CoA [RHEA:17325]
  Location: Cytoplasm
  Evidence for the pathway: by sequence model
Step 3 of 3: Succinyl-diaminopimelate desuccinylase, gene dapE (CbuK_1592), UniProt B6J929, EC 3.5.1.18
  N-succinyl-(2S,6S)-2,6-diaminopimelate + H2O = (2S,6S)-2,6-diaminopimelate + succinate [RHEA:22608]
  Cofactors: Zn(2+), Co(2+)
  Function: Catalyzes the hydrolysis of N-succinyl-L,L-diaminopimelic acid (SDAP), forming succinate and LL-2,6-diaminopimelate (DAP), an intermediate involved in the bacterial biosynthesis of lysine and meso-diaminopimelic acid, an essential component of bacterial cell walls.
  Evidence for the pathway: by sequence model

Sub-pathway: DL-2,6-diaminopimelate from LL-2,6-diaminopimelate
Step 1 of 1: Diaminopimelate epimerase, gene dapF (CbuK_2021), UniProt B6J630, EC 5.1.1.7
  (2S,6S)-2,6-diaminopimelate = meso-2,6-diaminopimelate [RHEA:15393]
  Location: Cytoplasm
  Evidence for the pathway: by sequence model
